Organism: Homo sapiens

Regulation collected from pathway and interaction resources:
TP53 (Cellular tumor antigen p53) activates [this gene product] [ACSN, Wang; PMID 12203114, 18692468]
ULK1 (Serine/threonine-protein kinase ULK1) acts on [this gene product] [PhosphoSite, Sparser; PMID 32854424, 33425907]
FOXP3 (Forkhead box protein P3) regulates transcription of [this gene product] [HTRIdb; PMID 20554955]
JUN (Transcription factor Jun) induces transcription of [this gene product] [ExTRI, NTNU.Curated; PMID 22982090]
NFE2L2 (Nuclear factor erythroid 2-related factor 2) induces transcription of [this gene product] [ExTRI, NTNU.Curated; PMID 22749810]
TP53 (Cellular tumor antigen p53) represses transcription of [this gene product] [ExTRI, KEGG, NTNU.Curated, RegNetwork, TRED, DoRothEA confidence A; PMID 22605338]
Phosphorylation at Ser73 by ULK1 [PhosphoSite, Sparser; PMID 32854424, 33425907]
Phosphorylation at Ser254 by ULK1 [PhosphoSite, Sparser; PMID 32854424, 33425907]
Binding partners, no direction known: RBX1 [HINT, IntAct; PMID 23274085, 29294217]; WDR24 [HINT, IntAct; PMID 25263562, 26449471, 26586190, 26972053, 28199315]

Intercellular roles and location: intracellular

Target: SESN2
Identifier: P58004
Protein name: Sestrin-2